MIBiG BGC0002278: brasiliamide I, brasiliamide A, brasiliamide B, 2,2-dibenzylpiperazine and 1 more

Organism: Penicillium brasilianum (NCBI taxon 104259)
Biosynthetic class: other ('Alkaloid'); NRPS, Type I
Locus: CDHK01000003.1, positions 3030630-3059149. Evidence linking the locus to the compound: Knock-out studies; Enzymatic assays; Gene expression correlated with compound production
Annotation: completeness unknown, quality questionable.

Compounds
brasiliamide I: SMILES COC1=CC(C[C@H]2CN(C(C)=O)[C@@H](CC3=CC=CC=C3)CN2)=CC(OC)=C1O; database ids npatlas:NPA032941
brasiliamide A: SMILES COC1=CC(C/C(=C/NC(C)=O)N(CC(=O)CC2=CC=CC=C2)C(C)=O)=CC2=C1OCO2; database ids npatlas:NPA032804
brasiliamide B: SMILES COC1=CC(CC2=CN(C(C)=O)C(CC3=CC=CC=C3)CN2C(C)=O)=CC2=C1OCO2; database ids npatlas:NPA032803
2,2-dibenzylpiperazine
brasiliamide D: SMILES CC(=O)N1C[C@@H](N(CC1CC2=CC3=C(C(=C2)OC)OCO3)C(=O)C)CC4=CC=CC=C4; database ids npatlas:NPA009301

Genes, in cluster order
PMG11_03952 (CEO59270.1; 265 aa, + strand): Putative 2-deoxy-D-gluconate 3-dehydrogenase. predicted role: biosynthetic, additional; domain order PKS_KR
PMG11_03953 (CEO59271.1; 623 aa, + strand): hypothetical protein
PMG11_03954 (CEO59272.1; 1032 aa, - strand): hypothetical protein. predicted role: biosynthetic; domain order AMP-binding - PCP - TD
PMG11_03955 (CEO59273.1; 333 aa, + strand): hypothetical protein. predicted role: other
PMG11_03956 (CEO59274.1; 463 aa, + strand): Putative FAD binding domain protein. predicted role: biosynthetic, additional
PMG11_03957 (CEO59275.1; 351 aa, + strand): Putative Tyrosinase central domain protein
PMG11_03958 (CEO59276.1; 356 aa, + strand): hypothetical protein. predicted role: biosynthetic, additional; domains Transferase
PMG11_03959 (CEO59277.1; 409 aa, + strand): hypothetical protein
PMG11_03960 (CEO59278.1; 231 aa, - strand): hypothetical protein. predicted role: biosynthetic, additional; domains Methyltransf_3
PMG11_03961 (CEO59279.1; 522 aa, + strand): Putative Benzoate 4-monooxygenase cytochrome P450. predicted role: biosynthetic, additional; domains p450
PMG11_03962 (CEO59280.1; 473 aa, - strand): hypothetical protein. predicted role: biosynthetic, additional; domains Transferase
PMG11_03963 (CEO59281.1; 350 aa, + strand): Putative Taurine catabolism dioxygenase TauD, TfdA family protein. predicted role: biosynthetic, additional; domain order TauD

Assembly line
Module Unk01 on PMG11_03954 (NRPS type1): adenylation selecting phenylalanine [Structure-based inference; HPLC]

References: PMID 32436033, doi:10.1007/s00253-020-10678-w